D-alanine biosynthesis in Staphylococcus aureus (strain USA300)

Class: Amino-acid biosynthesis

Sub-pathway: D-alanine from L-alanine
Step 1 of 1: Alanine racemase, gene alr (SAUSA300_2027), UniProt Q2FF55, EC 5.1.1.1
  L-alanine = D-alanine [RHEA:20249]
  Cofactors: pyridoxal 5'-phosphate
  Evidence for the pathway: by sequence model
